One subsystem of Cardiac mitochondrion model, a genome-scale metabolic model of Homo sapiens: 2 reactions.
The model file names no subsystems; reactions are grouped by the subsystem or pathway that their identifiers have in BiGG, VMH, KEGG or MetaCyc, so a group may be only a fragment of its pathway.

- glu-L(c) + H2O + NADP+ <=> 2-Oxoglutarate + H+ + NADPH + Ammonium in the cytosol. Glutamate dehydrogenase (NADP) (EC 1.4.1.13, 1.4.1.3, 1.4.1.4), no gene assigned.
- Oxidized glutathione + H+ + NADPH => 2 Reduced glutathione + NADP+ in the mitochondrion. Glutathione oxidoreductase (EC 1.8.1.7), no gene assigned.

Subsystem: Glutamate metabolism